sinapinic acid
Rattus norvegicus, Comparative Toxicogenomics Database, MeSH C073734

Sinapinic acid results in decreased expression of mRNA:
- Atf6, Casp3, Eif2ak3, Ern1, Foxo1, Hspa5 (PMID 38530053)
- Mapk15 (PMID 39059777)

Sinapinic acid results in increased expression of mRNA:
- Akt2, Apaf1, Bcl2, Hmox1 (PMID 38530053)

Sinapinic acid results in increased expression of protein:
- Bax (PMID 39059777)

Interactions in context:
- sinapinic acid inhibits the reaction [lead acetate results in increased expression of AGER mRNA] (PMID 37471654)
- sinapinic acid inhibits the reaction [lead acetate results in decreased expression of AKT2 mRNA] (PMID 38530053)
- sinapinic acid inhibits the reaction [lead acetate results in increased expression of APAF1 mRNA] (PMID 37471654, 38530053)
- sinapinic acid inhibits the reaction [Vancomycin results in increased expression of APAF1 mRNA] (PMID 39059777)
- sinapinic acid inhibits the reaction [Glutamic Acid results in increased expression of ATF4 protein] (PMID 39615638)
- sinapinic acid inhibits the reaction [lead acetate results in increased expression of ATF6 mRNA] (PMID 38530053)
- sinapinic acid inhibits the reaction [lead acetate results in increased expression of BAX mRNA] (PMID 37471654, 38530053)
- sinapinic acid inhibits the reaction [Methotrexate results in increased expression of BAX protein] (PMID 33720507)
- sinapinic acid inhibits the reaction [Vancomycin results in increased expression of BAX protein] (PMID 39059777)
- sinapinic acid inhibits the reaction [lead acetate results in decreased expression of BCL2 mRNA] (PMID 37471654, 38530053)
- sinapinic acid inhibits the reaction [Methotrexate results in decreased expression of BCL2 protein] (PMID 33720507)
- sinapinic acid inhibits the reaction [Vancomycin results in decreased expression of BCL2 protein] (PMID 39059777)
- sinapinic acid inhibits the reaction [Vancomycin results in increased expression of BECN1 mRNA] (PMID 39059777)
- Ellagic Acid promotes the reaction [sinapinic acid inhibits the reaction [Streptozocin results in increased expression of CASP3 protein]] (PMID 34661493)
- sinapinic acid inhibits the reaction [Glutamic Acid results in increased cleavage of CASP3 protein] (PMID 39615638)
- sinapinic acid inhibits the reaction [lead acetate results in increased expression of CASP3 mRNA] (PMID 37471654, 38530053)
- sinapinic acid inhibits the reaction [Methotrexate affects the localization of CASP3 protein] (PMID 33720507)
- sinapinic acid inhibits the reaction [Methotrexate results in increased expression of CASP3 protein] (PMID 33720507)
- sinapinic acid inhibits the reaction [Streptozocin results in increased expression of CASP3 protein] (PMID 34661493)
- sinapinic acid inhibits the reaction [Vancomycin results in increased expression of CASP3 mRNA] (PMID 39059777)
- sinapinic acid promotes the reaction [Ellagic Acid inhibits the reaction [Streptozocin results in increased expression of CASP3 protein]] (PMID 34661493)
- sinapinic acid inhibits the reaction [Vancomycin results in increased expression of CASP9 mRNA] (PMID 39059777)
- sinapinic acid inhibits the reaction [lead acetate results in decreased activity of CAT protein] (PMID 37471654)
- sinapinic acid inhibits the reaction [lead acetate results in decreased expression of CAT protein] (PMID 38530053)
- sinapinic acid inhibits the reaction [Methotrexate results in decreased expression of CAT protein] (PMID 33720507)
- sinapinic acid inhibits the reaction [Vancomycin results in decreased activity of CAT protein] (PMID 39059777)
- sinapinic acid inhibits the reaction [Glutamic Acid results in increased expression of DDIT3 protein] (PMID 39615638)
- sinapinic acid inhibits the reaction [lead acetate results in increased expression of EIF2AK3 mRNA] (PMID 38530053)
- sinapinic acid inhibits the reaction [lead acetate results in increased expression of ERN1 mRNA] (PMID 38530053)
- sinapinic acid affects the reaction [lead acetate results in decreased expression of FOXO1 mRNA] (PMID 38530053)
- sinapinic acid inhibits the reaction [Methotrexate results in increased expression of GPT protein] (PMID 33720507)
- sinapinic acid inhibits the reaction [lead acetate results in decreased expression of GPX1 protein] (PMID 38530053)
- sinapinic acid inhibits the reaction [lead acetate results in decreased expression of HMOX1 mRNA] (PMID 37471654, 38530053)
- sinapinic acid inhibits the reaction [Methotrexate results in decreased expression of HMOX1 protein] (PMID 33720507)
- sinapinic acid inhibits the reaction [Vancomycin results in decreased expression of HMOX1 mRNA] (PMID 39059777)
- sinapinic acid inhibits the reaction [Glutamic Acid results in increased expression of HSPA5 protein] (PMID 39615638)
- sinapinic acid inhibits the reaction [lead acetate results in increased expression of HSPA5 mRNA] (PMID 38530053)
- bisphenol A diglycidyl ether inhibits the reaction [sinapinic acid inhibits the reaction [Cisplatin results in increased expression of IL1B protein]] (PMID 32742113)
- sinapinic acid inhibits the reaction [Cisplatin results in increased expression of IL1B protein] (PMID 32742113)
- sinapinic acid inhibits the reaction [Glutamic Acid results in increased expression of IL1B protein] (PMID 39615638)
- sinapinic acid inhibits the reaction [lead acetate results in increased expression of IL1B mRNA] (PMID 37471654)
- sinapinic acid inhibits the reaction [lead acetate results in increased expression of IL1B protein] (PMID 38530053)
- sinapinic acid inhibits the reaction [Methotrexate results in increased expression of IL1B protein] (PMID 33720507)
- sinapinic acid inhibits the reaction [lead acetate results in increased expression of MAPK14 mRNA] (PMID 37471654)
- sinapinic acid inhibits the reaction [Vancomycin results in increased expression of MAPK14 mRNA] (PMID 39059777)
- sinapinic acid inhibits the reaction [lead acetate results in increased expression of MAPK15 mRNA] (PMID 37471654)
- sinapinic acid inhibits the reaction [Vancomycin results in increased expression of MAPK15 mRNA] (PMID 39059777)
- sinapinic acid inhibits the reaction [lead acetate results in increased expression of MAPK8 mRNA] (PMID 37471654)
- sinapinic acid inhibits the reaction [Vancomycin results in increased expression of MAPK8 mRNA] (PMID 39059777)
- sinapinic acid inhibits the reaction [Isoproterenol results in increased expression of MB protein] (PMID 32627257)
- sinapinic acid inhibits the reaction [Methotrexate results in increased expression of MPO protein] (PMID 33720507)
- sinapinic acid inhibits the reaction [lead acetate results in decreased expression of NFE2L2 mRNA] (PMID 37471654)
- sinapinic acid inhibits the reaction [Vancomycin results in decreased expression of NFE2L2 mRNA] (PMID 39059777)
- sinapinic acid inhibits the reaction [lead acetate results in increased expression of NFKB1 mRNA] (PMID 37471654)
- sinapinic acid inhibits the reaction [lead acetate results in increased expression of NLRP3 mRNA] (PMID 37471654)
- sinapinic acid inhibits the reaction [lead acetate results in decreased expression of NQO1 mRNA] (PMID 37471654)
- sinapinic acid inhibits the reaction [Vancomycin results in decreased expression of NQO1 mRNA] (PMID 39059777)
- sinapinic acid inhibits the reaction [Isoproterenol results in decreased activity of OGDH protein] (PMID 32627257)
- sinapinic acid inhibits the reaction [lead acetate results in increased expression of PTGS2 mRNA] (PMID 37471654)
- sinapinic acid inhibits the reaction [lead acetate results in increased expression of RELA protein] (PMID 38530053)
- sinapinic acid inhibits the reaction [lead acetate results in decreased expression of SOD1 protein] (PMID 38530053)
- bisphenol A diglycidyl ether inhibits the reaction [sinapinic acid inhibits the reaction [Cisplatin results in increased expression of TNF protein]] (PMID 32742113)
- sinapinic acid inhibits the reaction [Cisplatin results in increased expression of TNF protein] (PMID 32742113)
- sinapinic acid inhibits the reaction [Glutamic Acid results in increased expression of TNF protein] (PMID 39615638)
- sinapinic acid inhibits the reaction [lead acetate results in increased expression of TNF mRNA] (PMID 37471654, 38530053)
- sinapinic acid inhibits the reaction [lead acetate results in increased expression of TNF protein] (PMID 38530053)
- sinapinic acid inhibits the reaction [Methotrexate results in increased expression of TNF protein] (PMID 33720507)
- sinapinic acid inhibits the reaction [Vancomycin results in increased expression of TP53 mRNA] (PMID 39059777)

Effects on cell and tissue processes:
- sinapinic acid inhibits the reaction [Vancomycin results in increased apoptotic chromosome condensation], in Testis (PMID 39059777)
- sinapinic acid inhibits the reaction [Glutamic Acid results in increased apoptotic process], in Brain, Cell Line, Tumor (PMID 39615638)
- sinapinic acid inhibits the reaction [Isoproterenol results in increased calcium import into the mitochondrion], in Heart, Mitochondria (PMID 32627257)
- sinapinic acid inhibits the reaction [Glutamic Acid results in decreased cellular metabolic process], in Brain, Cell Line, Tumor (PMID 39615638)
- sinapinic acid inhibits the reaction [Isoproterenol results in increased creatine kinase activity], in Serum (PMID 32627257)
- bisphenol A diglycidyl ether inhibits the reaction [sinapinic acid inhibits the reaction [Cisplatin results in decreased creatinine catabolic process]], in Serum, Urine (PMID 32742113)
- sinapinic acid inhibits the reaction [Cisplatin results in decreased creatinine catabolic process], in Serum, Urine (PMID 32742113)
- [sinapinic acid co-treated with Ellagic Acid] inhibits the reaction [[Streptozocin affects creatinine metabolic process] which results in increased abundance of Creatinine], in Serum (PMID 34661493)
- sinapinic acid inhibits the reaction [[Streptozocin affects creatinine metabolic process] which results in increased abundance of Creatinine], in Serum (PMID 34661493)
- sinapinic acid inhibits the reaction [Isoproterenol results in decreased cytochrome-c oxidase activity], in Heart, Mitochondria (PMID 32627257)
- Ellagic Acid promotes the reaction [sinapinic acid inhibits the reaction [[Streptozocin results in increased DNA modification] which results in increased abundance of 8-Hydroxy-2'-Deoxyguanosine]], in Kidney (PMID 34661493)
- sinapinic acid inhibits the reaction [[Streptozocin results in increased DNA modification] which results in increased abundance of 8-Hydroxy-2'-Deoxyguanosine], in Kidney (PMID 34661493)
- sinapinic acid promotes the reaction [Ellagic Acid inhibits the reaction [[Streptozocin results in increased DNA modification] which results in increased abundance of 8-Hydroxy-2'-Deoxyguanosine]], in Kidney (PMID 34661493)
- [sinapinic acid co-treated with Ellagic Acid] inhibits the reaction [[Streptozocin affects glutathione metabolic process] which results in decreased abundance of Glutathione], in Kidney (PMID 34661493)
- sinapinic acid inhibits the reaction [[Isoproterenol affects glutathione metabolic process] which results in decreased abundance of Glutathione], in Heart (PMID 32627257)
- sinapinic acid inhibits the reaction [[lead acetate affects glutathione metabolic process] which results in decreased abundance of Glutathione], in Testis (PMID 37471654)
- sinapinic acid inhibits the reaction [[Streptozocin affects glutathione metabolic process] which results in decreased abundance of Glutathione], in Kidney (PMID 34661493)
- sinapinic acid inhibits the reaction [[Vancomycin affects glutathione metabolic process] which results in decreased abundance of Glutathione], in Testis (PMID 39059777)
- sinapinic acid promotes the reaction [[Methotrexate affects glutathione metabolic process] which results in decreased abundance of Glutathione], in Liver (PMID 33720507)
- sinapinic acid inhibits the reaction [Isoproterenol results in decreased glutathione peroxidase activity], in Heart (PMID 32627257)
- sinapinic acid inhibits the reaction [lead acetate results in decreased glutathione peroxidase activity], in Testis (PMID 37471654)
- sinapinic acid inhibits the reaction [Vancomycin results in decreased glutathione peroxidase activity], in Testis (PMID 39059777)
- sinapinic acid inhibits the reaction [Isoproterenol results in decreased isocitrate dehydrogenase [NAD(P)+] activity], in Heart, Mitochondria (PMID 32627257)
- sinapinic acid inhibits the reaction [Isoproterenol results in increased lactate dehydrogenase activity], in Serum (PMID 32627257)
- sinapinic acid inhibits the reaction [[Isoproterenol affects lipid catabolic process] which results in increased abundance of Thiobarbituric Acid Reactive Substances], in Heart, Mitochondria (PMID 32627257)
- sinapinic acid inhibits the reaction [[Methotrexate affects lipid catabolic process] which results in increased abundance of Malondialdehyde], in Liver (PMID 33720507)
- [sinapinic acid co-treated with Ellagic Acid] inhibits the reaction [[Streptozocin results in increased lipid oxidation] which results in increased abundance of Malondialdehyde], in Kidney (PMID 34661493)
- sinapinic acid inhibits the reaction [[lead acetate results in increased lipid oxidation] which results in increased abundance of Malondialdehyde], in Testis (PMID 37471654)
- sinapinic acid inhibits the reaction [[Streptozocin results in increased lipid oxidation] which results in increased abundance of Malondialdehyde], in Kidney (PMID 34661493)
- sinapinic acid inhibits the reaction [[Vancomycin results in increased lipid oxidation] which results in increased abundance of Malondialdehyde], in Testis (PMID 39059777)
- sinapinic acid inhibits the reaction [Isoproterenol results in decreased malate dehydrogenase activity], in Heart, Mitochondria (PMID 32627257)
- sinapinic acid inhibits the reaction [Isoproterenol results in decreased mitochondrion organization], in Heart, Mitochondria (PMID 32627257)
- bisphenol A diglycidyl ether inhibits the reaction [sinapinic acid inhibits the reaction [Cisplatin results in increased negative regulation of glutathione biosynthetic process]], in Kidney (PMID 32742113)
- sinapinic acid inhibits the reaction [Cisplatin results in increased negative regulation of glutathione biosynthetic process], in Kidney (PMID 32742113)
- sinapinic acid inhibits the reaction [lead acetate results in increased negative regulation of glutathione biosynthetic process], in Lung (PMID 38530053)
- bisphenol A diglycidyl ether inhibits the reaction [sinapinic acid inhibits the reaction [Cisplatin results in increased negative regulation of urea catabolic process]], in Serum, Urine (PMID 32742113)
- sinapinic acid inhibits the reaction [Cisplatin results in increased negative regulation of urea catabolic process], in Serum, Urine (PMID 32742113)
- sinapinic acid inhibits the reaction [[Methotrexate affects nitric oxide metabolic process] which results in increased abundance of Nitric Oxide], in Liver (PMID 33720507)
- sinapinic acid inhibits the reaction [Isoproterenol results in increased positive regulation of heart rate], in Heart (PMID 32627257)
- sinapinic acid inhibits the reaction [lead acetate results in increased positive regulation of inflammatory response], in Lung (PMID 38530053)
- bisphenol A diglycidyl ether inhibits the reaction [sinapinic acid inhibits the reaction [Cisplatin results in increased positive regulation of lipid catabolic process]], in Kidney (PMID 32742113)
- sinapinic acid inhibits the reaction [Cisplatin results in increased positive regulation of lipid catabolic process], in Kidney (PMID 32742113)
- sinapinic acid inhibits the reaction [lead acetate results in increased positive regulation of lipid catabolic process], in Lung (PMID 38530053)
- bisphenol A diglycidyl ether inhibits the reaction [sinapinic acid inhibits the reaction [Cisplatin results in increased positive regulation of superoxide anion generation]], in Kidney (PMID 32742113)
- sinapinic acid inhibits the reaction [Cisplatin results in increased positive regulation of superoxide anion generation], in Kidney (PMID 32742113)
- sinapinic acid inhibits the reaction [Vancomycin results in decreased spermatogenesis], in Testis (PMID 39059777)
- sinapinic acid inhibits the reaction [Vancomycin results in decreased sperm motility], in Testis (PMID 39059777)
- sinapinic acid inhibits the reaction [Isoproterenol results in decreased superoxide dismutase activity], in Heart (PMID 32627257)
- sinapinic acid inhibits the reaction [lead acetate results in decreased superoxide dismutase activity], in Testis (PMID 37471654)
- sinapinic acid inhibits the reaction [Vancomycin results in decreased superoxide dismutase activity], in Testis (PMID 39059777)
- bisphenol A diglycidyl ether inhibits the reaction [sinapinic acid inhibits the reaction [Cisplatin results in decreased urate catabolic process]], in Serum, Urine (PMID 32742113)
- sinapinic acid inhibits the reaction [Cisplatin results in decreased urate catabolic process], in Serum, Urine (PMID 32742113)
- [Ellagic Acid co-treated with sinapinic acid] inhibits the reaction [[Streptozocin affects urea metabolic process] which results in increased abundance of Urea], in Serum (PMID 34661493)
- sinapinic acid inhibits the reaction [[Streptozocin affects urea metabolic process] which results in increased abundance of Urea], in Serum (PMID 34661493)
